Aminoacyl tRNA synthetase complex interacting multifunctional proteins
Organism: Homo sapiens
Source: HGNC, mainclass

Members (3):
AIMP1, AIMP2, EEF1E1